SP2 (Homo sapiens): relations recorded in Comparative Toxicogenomics Database
This database curates links between chemicals and genes. Its gene-to-gene pairs are inferred by rule, often only because both genes are linked to the same chemical, so the cited papers may not show a direct effect.

SP2 has its expression controlled by PIK3CA [PMID 20453058].
SP2 is affected by 2-methylcholine [PMID 21179406]; 4-hydroxynon-2-enal [PMID 12419474]; Aroclor 1254 [PMID 16934159]; CGP 52608 [PMID 28238834]; FR900359 [PMID 37730182]; N(alpha)-methyl-L-tryptophan [PMID 31054353]; Tanshinone I [PMID 15849732]; aristolochic acid A [PMID 33212167]; benzo[a]pyrene [PMID 27901495]; butanal [PMID 26079696]; cadmium atom [PMID 35301059]; caffeine [PMID 35688186]; cisplatin [PMID 27392435]; dicrotophos [PMID 28302478]; doxorubicin [PMID 29803840]; folic acid [PMID 21867686, 25629700]; silicon dioxide [PMID 25351596]; tert-butyl hydroperoxide [PMID 12419474]; urethane [PMID 28818685]; valproic acid [PMID 22083351].
SP2 is in a complex with RORA.